Drug: Pramlintide (USAN/INN)
KEGG drug D05594

## Properties
  Formula: C171H267N51O53S2
  Exact mass: 3946.9207
  Mol weight: 3949.3896
  Type: Peptide
  Sequence: Lys Cys Asn Thr Ala Thr Cys Ala Thr Gln Arg Leu Ala Asn Phe Leu Val His Ser Ser Asn Asn Phe Gly Pro Ile Leu Pro Pro Thr Asn Val Gly Ser Asn Thr Tyr-NH2 (Disulfide bridge: 2-7)

## Efficacy
  Antidiabetic

## Class
  Antidiabetic agent
  DG02044  Hypoglycemics

## Classification
  Anatomical Therapeutic Chemical (ATC) classification > A ALIMENTARY TRACT AND METABOLISM > A10 DRUGS USED IN DIABETES > A10B BLOOD GLUCOSE LOWERING DRUGS, EXCL. INSULINS > A10BX Other blood glucose lowering drugs, excl. insulins > A10BX05 Pramlintide

## Comment
  analog of Amylin
  ATC code: A10BX05
  Chemical structure group: DG00120
  Product (DG00120): D05595<US>

## Cross-references
  CAS: 151126-32-8
  PubChem: 47207257
